Ortholog: leukotriene B4 receptor 1
KEGG ortholog K04296
Symbol: LTB4R1

Pathways:
  Neuroactive ligand-receptor interaction (map04080)

Functional classification:
  KEGG Orthology (KO) > Brite Hierarchies > Protein families: signaling and cellular processes > G protein-coupled receptors
  G protein-coupled receptors > Rhodopsin family > Lipid > Leukotriene

Genes in model organisms:
  Homo sapiens (human): LTB4R
  Mus musculus (house mouse): Ltb4r1
  Rattus norvegicus (rat): Ltb4r
  Danio rerio (zebrafish): zgc:194202, 100005512, ltb4r, si:dkey-148a17.5, si:dkey-148a17.6

Cross-references:
  GO: 0001632
  TC: 9.A.14.13.5

References:
  Huang WW et al. Molecular and biological characterization of the murine leukotriene B4 receptor expressed on eosinophils. J Exp Med 188:1063-74 (1998) PMID:9743525
